A compound

Properties
- Formula: HR

Reactions
- Hydrogen peroxide + this compound + Hydrochloric acid <=> RCl + 2 H2O (R00052, EC 1.11.1.10)
- this compound + 2 Reduced rubredoxin + Oxygen + 2 H+ <=> 2 Oxidized rubredoxin + Primary alcohol + H2O (R02281, EC 1.14.15.3)
- Alkylmercury + H+ <=> this compound + Mercury(2+) (R03529, EC 4.99.1.2)
- [Reduced NADPH---hemoprotein reductase] + this compound + Oxygen <=> [Oxidized NADPH---hemoprotein reductase] + ROH + H2O (R04122, EC 1.14.14.1)
- Long-chain aldehyde <=> this compound + CO (R09466, EC 4.1.99.5)
- this compound <=> Secondary alcohol (R09467)
- this compound + Hydrobromic acid + Hydrogen peroxide <=> RBr + 2 H2O (R09505, EC 1.11.1.18)
- this compound + Hydrogen peroxide <=> ROH + H2O (R09507, EC 1.11.2.1)

Pathways
- Fatty acid degradation (map00071)
- Cutin, suberine and wax biosynthesis (map00073)
- Biosynthesis of secondary metabolites (map01110)

Name of this compound: Alkane
KEGG compound C01371
Also called: RH

Comment
- Generic compound in reaction hierarchy

Cross-references
- PubChem: 4569
- ChEBI: 18310
